Pathway: isopentenyl diphosphate biosynthesis via DXP pathway
Organism: Geobacillus thermodenitrificans (strain NG80-2)

Class: Isoprenoid biosynthesis

Sub-pathway: isopentenyl diphosphate from 1-deoxy-D-xylulose 5-phosphate
Step 2 of 6: 2-C-methyl-D-erythritol 4-phosphate cytidylyltransferase, gene ispD (GTNG_0081), UniProt A4IJG4, EC 2.7.7.60
  2-C-methyl-D-erythritol 4-phosphate + CTP + H(+) = 4-CDP-2-C-methyl-D-erythritol + diphosphate [RHEA:13429]
  Evidence for the pathway: by sequence model
Step 3 of 6: 4-diphosphocytidyl-2-C-methyl-D-erythritol kinase, gene ispE (GTNG_0039), UniProt A4IJC2, EC 2.7.1.148
  4-CDP-2-C-methyl-D-erythritol + ATP = 4-CDP-2-C-methyl-D-erythritol 2-phosphate + ADP + H(+) [RHEA:18437]
  Evidence for the pathway: by sequence model
Step 4 of 6: 2-C-methyl-D-erythritol 2,4-cyclodiphosphate synthase, gene ispF (GTNG_0082), UniProt A4IJG5, EC 4.6.1.12
  4-CDP-2-C-methyl-D-erythritol 2-phosphate = 2-C-methyl-D-erythritol 2,4-cyclic diphosphate + CMP [RHEA:23864]
  Cofactors: a divalent metal cation
  Evidence for the pathway: by sequence model
Step 5 of 6: 4-hydroxy-3-methylbut-2-en-1-yl diphosphate synthase (flavodoxin), gene ispG (GTNG_2403), UniProt A4IQZ4, EC 1.17.7.3
  (2E)-4-hydroxy-3-methylbut-2-enyl diphosphate + oxidized [flavodoxin] + H2O + 2 H(+) = 2-C-methyl-D-erythritol 2,4-cyclic diphosphate + reduced [flavodoxin] [RHEA:43604]
  Cofactors: [4Fe-4S] cluster
  Function: Converts 2C-methyl-D-erythritol 2,4-cyclodiphosphate (ME-2,4cPP) into 1-hydroxy-2-methyl-2-(E)-butenyl 4-diphosphate.
  Evidence for the pathway: by sequence model
Step 6 of 6: 4-hydroxy-3-methylbut-2-enyl diphosphate reductase, gene ispH (GTNG_2414), UniProt A4IR05, EC 1.17.7.4
  isopentenyl diphosphate + 2 oxidized [2Fe-2S]-[ferredoxin] + H2O = (2E)-4-hydroxy-3-methylbut-2-enyl diphosphate + 2 reduced [2Fe-2S]-[ferredoxin] + 2 H(+) [RHEA:24488]
  dimethylallyl diphosphate + 2 oxidized [2Fe-2S]-[ferredoxin] + H2O = (2E)-4-hydroxy-3-methylbut-2-enyl diphosphate + 2 reduced [2Fe-2S]-[ferredoxin] + 2 H(+) [RHEA:24825]
  Cofactors: [4Fe-4S] cluster
  Evidence for the pathway: by sequence model
